Organism: Homo sapiens

Steps (the source gives no order; links and order are inferred where one step's product is used by another):

Step 1.
fatty acid -> prostaglandin + leukotriene
Enzyme or catalyst: Cyclooxygenases
Where:
  Cyclooxygenases = any of prostaglandin g/h synthase (PTGS1)
Followed by: step 2, step 3

Step 2. Complex assembly
RXR (RXRA) + PPAR-gamma (PPARG) -> PPAR-gamma/RXR [nucleus]
Enzyme or catalyst: leukotriene
Where:
  PPAR-gamma/RXR = complex of RXR (RXRA), PPAR-gamma (PPARG)
Followed by: step 4

Step 3. Complex assembly
RXR (RXRA) + PPAR-gamma (PPARG) -> PPAR-gamma/RXR [nucleus]
Enzyme or catalyst: prostaglandin
Followed by: step 4

Step 4. Gene expression
Positive regulators: PPAR-gamma/RXR [nucleus]

Step 5. Complex assembly
PPAR-beta (PPARD) + RXR (RXRA) -> PPAR-beta/RXR [nucleus]
Where:
  PPAR-beta/RXR = complex of RXR (RXRA), PPAR-beta (PPARD)
Followed by: step 6

Step 6. Gene expression
Positive regulators: PPAR-beta/RXR [nucleus]

Step 7. Complex assembly
RXR (RXRA) + PPAR-alpha (PPARA) -> PPAR-alpha/RXR [nucleus]
Enzyme or catalyst: fatty acid
Where:
  PPAR-alpha/RXR = complex of RXR (RXRA), PPAR-alpha (PPARA)
Followed by: step 8

Step 8. Gene expression
Positive regulators: PPAR-alpha/RXR [nucleus]

Participating genes (5): PPARA, PPARD, PPARG, PTGS1, RXRA

These steps make up the pathway: basic mechanism of action of ppara pparb(d) and pparg and effects on gene expression
BioCarta (as imported by the Pathway Interaction Database) pparpathway